Candidate Homo sapiens genes, from OCR of the figure and alias matching: CD4

Caption: Upon engagement with cellular receptor and coreceptor, gp120 and gp41 undergo a conformational change resulting in extension of gp41 into the prehairpin intermediate, exposing the hydrophobic pocket region of the N-trimer. gp41 collapses into the trimer-of-hairpins structure, juxtaposing the viral and host membranes and causing membrane fusion. The hydrophobic pocket targeted by PIE12 is an estimated 60 Å from the cell membrane, which can be bridged by a relaxed PEG24 linker. In contrast, the C-peptide C-terminus is directly adjacent to the membrane. Cholesterol (red) conjugated with PEG spacers (black lines) are shown.
Paper: Design of a modular tetrameric scaffold for the synthesis of membrane-localized D-peptide inhibitors of HIV-1 entry. J. Nicholas Francis, et al. Bioconjug Chem. ;23(6):1252-1258. PMC3429785, F1
Pathway figure: Design of a modular tetrameric scaffold for the synthesis of membrane-localized D-peptide inhibitors of HIV-1 entry
